# Peritoneal Neoplasms
Organism: Homo sapiens
Source: DisGeNet, disease

Members (10):
- CALB2, CTNNB1, IGF2BP3, MCAM, MLANA, MUC1, PDPN, SLC2A1, VIM, WT1